Causal activity model. Organism: Mus musculus.

1. transport
   ends in: lysosome
   primary input: dermatan sulfate (part of proteoglycan)
   starts from: extracellular region
   is causally upstream of, positive effect (+) dermatan sulfate proteoglycan catabolic process
2. hydrolase activity, hydrolyzing O-glycosyl compounds
   input: dermatan sulfate (part of proteoglycan)
   provides input for step 3 (Arsb N-acetylgalactosamine-6-sulfatase activity)
3. N-acetylgalactosamine-6-sulfatase activity, enabled by Arsb [mutant phenotype: PMID 24240681]
   occurs in: lysosome [PMID 30075049]
   part of: dermatan sulfate proteoglycan catabolic process [PMID 24240681]
   provides input for step 4 (Ids iduronate-2-sulfatase activity)
4. iduronate-2-sulfatase activity, enabled by Ids [mutant phenotype: PMID 22704483]
   occurs in: lysosome [PMID 16505002]
   part of: dermatan sulfate proteoglycan catabolic process [PMID 30064964]
   provides input for step 6 (Hexa beta-N-acetylhexosaminidase activity); step 5 (Hexb beta-N-acetylhexosaminidase activity)
5. beta-N-acetylhexosaminidase activity, enabled by Hexb [genetic interaction: PMID 11707436]
   occurs in: lysosome [PMID 8286571]
   part of: dermatan sulfate proteoglycan catabolic process [PMID 11707436]
   provides input for step 7 (Idua L-iduronidase activity)
6. beta-N-acetylhexosaminidase activity, enabled by Hexa [genetic interaction: PMID 11707436]
   occurs in: lysosome [PMID 9645704]
   part of: dermatan sulfate proteoglycan catabolic process [PMID 11707436]
   provides input for step 7 (Idua L-iduronidase activity)
7. L-iduronidase activity, enabled by Idua [mutant phenotype: PMID 19751987]
   occurs in: lysosome [PMID 19751987]
   part of: dermatan sulfate proteoglycan catabolic process [PMID 19751987, PMID 25854773]

Gene products: Arsb, Hexa, Hexb, Ids, Idua

Model: Dermatan sulfate catabolic process (Mouse)
Sourced from:gomodel:R-HSA-2065110